Ketoglutaric Acids
Rattus norvegicus, Comparative Toxicogenomics Database, MeSH D007656

Interactions in context:
- [COL2A1 protein co-treated with Freund's Adjuvant] results in decreased abundance of Ketoglutaric Acids (PMID 24709313)
- Ketoglutaric Acids inhibits the reaction [Doxorubicin results in increased activity of MMP2 protein] (PMID 25816614)
- Ketoglutaric Acids inhibits the reaction [Doxorubicin results in increased activity of MMP9 protein] (PMID 25816614)

Effects on cell and tissue processes:
- [Oxygen deficiency affects 2-oxoglutarate metabolic process] which results in decreased abundance of Ketoglutaric Acids, in Myocytes, Cardiac, Cell Line (PMID 26593335)
- [colistinmethanesulfonic acid affects carboxylic acid metabolic process] which results in decreased abundance of Ketoglutaric Acids, in Kidney (PMID 35189178)
- [Indomethacin affects carboxylic acid metabolic process] which results in decreased abundance of Ketoglutaric Acids, in Kidney (PMID 36868495)
- [Indomethacin affects carboxylic acid metabolic process] which results in decreased abundance of Ketoglutaric Acids, in Serum (PMID 36868495)
- [Cisplatin affects regulation of metabolic process] which results in increased abundance of Ketoglutaric Acids, in Urine (PMID 31926187)
- [furan affects tricarboxylic acid cycle] which results in increased abundance of Ketoglutaric Acids, in Liver (PMID 27402187)
- [oxyphylla A affects tricarboxylic acid cycle] which results in increased abundance of Ketoglutaric Acids, in PC12 Cells (PMID 39233265)
